MNXR169001: acyl-CoA 6-desaturase

Reaction: 2 Fe(II)-[cytochrome b5] + (9Z,12Z,15Z)-octadecatrienoyl-CoA + O2 = 2 Fe(III)-[cytochrome b5] + (6Z,9Z,12Z,15Z)-octadecatetraenoyl-CoA + 2 H2O
Not balanced or not checked.
EC numbers: 1.14.19.3 (acyl-CoA 6-desaturase)

The same reaction in each source database:
- Rhea 47144: (9Z,12Z,15Z)-octadecatrienoyl-CoA + 2 Fe(II)-[cytochrome b5] + O2 + 2 H(+) = (6Z,9Z,12Z,15Z)-octadecatetraenoyl-CoA + 2 Fe(III)-[cytochrome b5] + 2 H2O
